# PRKACA

Organism: quail
Source: PhosphoSitePlus kinase-substrate dataset
Notation: residue and position, then seven residues on each side, with modifiable residues in lower case

Substrates (1):
- BRAF: S469 PQRERKSsSSSEDRN (in vitro, cow kinase); S486 KTLGRRDsSDDWEIP (in vitro, cow kinase)
